One subsystem of OptFlux repository model iAbaylyiV4, a genome-scale metabolic model of Acinetobacter baylyi ADP1: 7 reactions and 7 genes.
The model file names no subsystems; reactions are grouped by the subsystem or pathway that their identifiers have in BiGG, VMH, KEGG or MetaCyc, so a group may be only a fragment of its pathway.

reaction | equation | compartment | EC | gene rule | PMID
glucose-6-phosphate isomerase | glucose-6-phosphate <-> fructose-6-phosphate | cytosol | - | pgi [ACIAD0101] | -
glyceraldehyde 3-phosphate dehydrogenase (phosphorylating) | phosphate + glyceraldehyde-3-phosphate + nad <-> nadh + 3-phospho-d-glyceroyl-phosphate | cytosol | - | ACIAD_RS11655 [ACIAD2565] | -
phosphoglycerate kinase | 3-phospho-d-glyceroyl-phosphate + adp <-> 3-phosphoglycerate + atp | cytosol | - | ACIAD_RS08875 [ACIAD1927] | -
phosphoglycerate mutase | 3-phosphoglycerate <-> 2-phosphoglycerate | cytosol | - | gpmI [ACIAD0256] | -
phosphopyruvate hydratase | 2-phosphoglycerate <-> phosphoenolpyruvate + h2o | cytosol | - | eno [ACIAD2001] | -
triosephosphate isomerase | glyceraldehyde-3-phosphate <-> dihydroxy-acetone-phosphate | cytosol | - | tpiA [ACIAD0363] | -
fructose-bisphosphate aldolase | glyceraldehyde-3-phosphate + dihydroxy-acetone-phosphate <-> fructose-1,6-bisphosphate | cytosol | - | fba [ACIAD1925] | -

Genes: gpmI, pgi, fba, ACIAD_RS08875, eno, ACIAD_RS11655, tpiA

Subsystem: homolactic fermentation